Lipoprotein biosynthesis (signal peptide cleavage) in Shewanella loihica (strain ATCC BAA-1088 / PV-4)

Class: Protein modification

Member: Lipoprotein signal peptidase, gene lspA (Shew_1100), UniProt A3QBX3, EC 3.4.23.36
  Release of signal peptides from bacterial membrane prolipoproteins. Hydrolyzes -Xaa-Yaa-Zaa-|-(S,diacylglyceryl)Cys-, in which Xaa is hydrophobic (preferably Leu), and Yaa (Ala or Ser) and Zaa (Gly or Ala) have small, neutral side chains.
  Location: Cell inner membrane; Multi-pass membrane protein
  Evidence for the pathway: by sequence model
